Glutaredoxin disulfide (cpd13050) in ModelSEED biochemistry

formula C20H30N6O12S2, charge -2, mass 610.0

Synonyms: [glutaredoxin]-disulfide

KEGG C07293

Formed in:
- Arsenate + Glutaredoxin <=> Arsenite + Glutaredoxin disulfide (rxn06961, EC 1.20.4.1)
- Arsenate + glutaredoxin (reduced) <=> Arsenite + Glutaredoxin disulfide (rxn13810)
- L-Selenocysteine + Glutaredoxin <=> Sulfite + L-Cysteine + Glutaredoxin disulfide (rxn40216)
- Lipid hydroperoxide + [glutaredoxin]-dithiol <=> H2O + Alcohol + Glutaredoxin disulfide (rxn55294)